Text mining of the figure suggests these Homo sapiens genes: CCR1, BTF3, HAT1, ICE1

Caption: The post-translational modification regulatory network under cold stress. Cold stress activates the MEKK1-MKK2-MPKK4/5-MPK3/6 signaling cascade, phosphorylates ICE1 and promotes its ubiquitination degradation, negatively regulating plant cold tolerance. OST1 responds to cold stress by phosphorylating various regulatory factors such as PUB25/26, BTF3s, ANN1, HAT1. in addition, Regulatory factors such as PWR, HOS15, CUL4, and HD2C regulate CBF and COR genes through ubiquitination or acetylation modification. In summary, the integration of multiple post-translational modification pathways such as phosphorylation, ubiquitination, and acetylation in plants affects the cold tolerance
Paper: Unraveling the signaling pathways of plant cold stress: current insights and future directions. Chen Peng, et al. Front Plant Sci. 2025;16(NA). PMC12505672, F7
Pathway figure: Post-translational modification regulatory network under cold stress
